2 reactions in ModelSEED biochemistry, ordered through shared intermediates.

1. rxn41633 | unnamed reaction | H2O + O2 + FADH2 + 2,3,5-trichloro-6-hydroxypyridine => FAD + 3 H+ + 3 Cl- + 3,6-dihydroxypyridine-2,5-dione
2. rxn46179 | unnamed reaction | H2O + 3,6-dihydroxypyridine-2,5-dione <=> 5-amino-2,4,5-trioxopentanoate

The MetaCyc pathway above is 3,5,6-trichloro-2-pyridinol degradation.
Classes: Chloroaromatic Compound Degradation; Chlorinated Compound Degradation; Aromatic Compound Degradation; Degradation/Utilization/Assimilation